Organism: Homo sapiens
Source: UbiBrowser, known E3 ligase substrates

Substrates (1):
- ZBP1 (Z-DNA binding protein 1): PMID 35065966

E3 family: RING
E3 ubiquitin ligase: TRIM34 (tripartite motif containing 34)
